Organism: Drosophila yakuba (Fruit fly)

Sub-pathway: AMP from IMP
Step 1 of 2: Adenylosuccinate synthetase, gene GE25034, UniProt B4PPT4, EC 6.3.4.4
  IMP + L-aspartate + GTP = N(6)-(1,2-dicarboxyethyl)-AMP + GDP + phosphate + 2 H(+) [RHEA:15753]
  Cofactors: Mg(2+)
  Location: Cytoplasm
  Function: Plays an important role in the de novo pathway and in the salvage pathway of purine nucleotide biosynthesis. Catalyzes the first committed step in the biosynthesis of AMP from IMP (By similarity).
  Evidence for the pathway: by sequence model

Pathway: AMP biosynthesis via de novo pathway (purine metabolism) in Drosophila yakuba (Fruit fly).
